Pathway figure: Current model for the suppressive effect of MERS-CoV N protein on the RIG-I-induced type I/III IFN expression
Paper: Middle East Respiratory Syndrome Coronavirus Nucleocapsid Protein Suppresses Type I and Type III Interferon Induction by Targeting RIG-I Signaling. Chi-You Chang, et al. J Virol. 2020 Jul;94(13):e00099-20. PMC7307178, F8
Text mining of the figure suggests these Homo sapiens genes: TRIM25, IRF3, IRF1

Caption: A current model for the suppressive effect of MERS-CoV N protein on the RIG-I-induced type I/III IFN expression. TRIM25 is an E3 ubiquitin ligase that ubiquitinates RIG-I and activates a downstream pathway to induce IFN production. The interaction of MERS-CoV N protein with TRIM25 blocks the ubiquitination of RIG-I and the activation of the RIG-I pathway. RIG-I signaling triggers the phosphorylation and translocation of transcription factors, including NF-κB and IRF3. In the presence of MERS-CoV N protein, phosphorylation of IRF3 and NF-κB p65 subunit is diminished, resulting in the suppression of IFN production.
